WDR11
Organism: Homo sapiens
Identifier: Q9BZH6
Protein name: WD repeat-containing protein 11

Regulation collected from pathway and interaction resources:
FOXP3 (Forkhead box protein P3) regulates transcription of WDR11 [HTRIdb; PMID 20554955]
Binding partners, no direction known: GABARAPL1 [SPIKE; PMID 20562859]

Intercellular roles and location: intracellular, transmembrane